Organism: Rattus norvegicus
Source: miRTarBase
Content: experimentally tested microRNA to target interactions; genes are those of the organism named

Repressed targets with strong evidence (2):
- Prkaa2 (protein kinase AMP-activated catalytic subunit alpha 2): Luciferase reporter assay, Western blotting, qRT-PCR, Immunofluorescence (site GGUACCACAGGCUCUGCAAUA); PMID 35274504
- Slc12a5 (solute carrier family 12 member 5): Luciferase reporter assay, Western blot (site AGCCCGGCCUCGCCCUGCCGGAGUAGACGUUGCAAUAA, UUUUCUGUGCUCCAUGUGCAAUAU); PMID 20050974

microRNA: rno-miR-92a-3p
